XAF1: innate immunity interactions
Curated in InnateDB. Organism: Homo sapiens.

APP interacts with XAF1 (physical association). protein array, PMID 21832049
XAF1 physically interacts with BIRC2 (physical interaction). anti tag coimmunoprecipitation, embryonic kidney cell line, PMID 17613533
XAF1 physically interacts with BIRC3 (physical interaction). anti tag coimmunoprecipitation, embryonic kidney cell line, PMID 17613533
XAF1 physically interacts with BIRC7 (physical interaction). anti tag coimmunoprecipitation, embryonic kidney cell line, PMID 17613533
XAF1 physically interacts with BIRC8 (physical interaction). anti tag coimmunoprecipitation, embryonic kidney cell line, PMID 17613533
XAF1 physically interacts with XIAP (physical interaction). anti tag coimmunoprecipitation, embryonic kidney cell line, PMID 17613533; two hybrid, PMID 11175744; enzymatic study, PMID 22811387